Relations of Homo sapiens GLUD2 in KEGG, through Pathway Commons
The pairs below are inferred automatically from reactions and complexes. Any citations are for those, not for the pair itself.

GLUD2 catalyses a step that follows the step catalysed by GGH; GMPR; GMPR2; KYAT3; OPLAH.
GLUD2 catalyses a step that precedes the step catalysed by BBOX1; L2HGDH; PLOD1; PLOD2; PLOD3; TMLHE.